GZMB: innate immunity interactions
Curated in InnateDB. Organism: Homo sapiens.

GZMB cleaves IL33 (protein cleavage; GZMB as enzyme, IL33 as enzyme target). protease assay, PMID 25313073